MNXR166295: peptidoglycan glycosyltransferase

Reaction: [GlcNAc-(1->4)-Mur2Ac(oyl-L-Ala-gamma-D-Glu-L-Lys-D-Ala-D-Ala)](n)-di-trans,octa-cis-undecaprenyl diphosphate (MNXM1088985) + beta-D-GlcNAc-(1->4)-Mur2Ac(oyl-L-Ala-gamma-D-Glu-L-Lys-D-Ala-D-Ala)-di-trans,octa-cis-undecaprenyl diphosphate (MNXM1368194) = [GlcNAc-(1->4)-Mur2Ac(oyl-L-Ala-gamma-D-Glu-L-Lys-D-Ala-D-Ala)](n+1)-di-trans,octa-cis-undecaprenyl diphosphate (MNXM1088986) + di-trans,octa-cis-undecaprenyl diphosphate (MNXM1364683)
Not balanced or not checked.
EC numbers: 2.4.99.28 (peptidoglycan glycosyltransferase)

The same reaction in each source database:
- Rhea 23708: [GlcNAc-(1->4)-Mur2Ac(oyl-L-Ala-gamma-D-Glu-L-Lys-D-Ala-D-Ala)](n)-di-trans,octa-cis-undecaprenyl diphosphate + beta-D-GlcNAc-(1->4)-Mur2Ac(oyl-L-Ala-gamma-D-Glu-L-Lys-D-Ala-D-Ala)-di-trans,octa-cis-undecaprenyl diphosphate = [GlcNAc-(1->4)-Mur2Ac(oyl-L-Ala-gamma-D-Glu-L-Lys-D-Ala-D-Ala)](n+1)-di-trans,octa-cis-undecaprenyl diphosphate + di-trans,octa-cis-undecaprenyl diphosphate + H(+)
